N-D-ribosylpurine ribohydrolase
KEGG reaction R02341

Equation
N-D-Ribosylpurine + H2O <=> Purine + D-Ribose

Compounds
H2O (C00001, H2O)
D-Ribose (C00121, C5H10O5)
N-D-Ribosylpurine (C15586, C10H12N4O4)
Purine (C15587, C5H4N4)

Substrate-product pairs
N-D-Ribosylpurine / Purine (RC00122)
D-Ribose / N-D-Ribosylpurine (RC00318)

Enzymes
purine nucleosidase (EC 3.2.2.1)

Comment
general reaction

Cross-references
RHEA: 23347
